Possible Homo sapiens genes, matched automatically to the figure's text: ERBB2, KDR, FLT1, FLT4, VEGFA, VEGFB, VEGFC, VEGFD, PGF, MAPK1, MAPK3, MAPK11, MAPK12, MAPK13, MAPK14, MAPK8, MAPK9, MAPK10, EPHB2, ITK, SLC22A3

Caption: Therapeutic landscape and angiogenic mechanisms in gastric cancer. The left panel depicts the current clinical management of gastric cancer, which relies on systemic chemotherapy (e.g., 5-FU, Capecitabine) and targeted agents like HER2 inhibitors (Trastuzumab) and VEGFR inhibitors (Ramucirumab), yet still faces challenges with limited survival benefits and high recurrence rates in advanced stages. The right panel details the molecular dependence on the VEGF pathway, where tumor cells and hypoxic macrophages secrete elevated levels of VEGF-A. This ligand binds to VEGFR-2 on endothelial cells to drive angiogenesis via PI3K/AKT and MAPK/ERK signaling, while simultaneously promoting tumor cell proliferation through autocrine loops and triggering epithelial-to-mesenchymal transition (EMT) to facilitate invasion and metastasis
Paper: MicroRNA–VEGF axis in gastric cancer: a novel therapeutic frontier. Laila Al-Omari, et al. Discov Oncol. 2026 Dec;17(NA). PMC13049125, F1
Pathway figure: Therapeutic landscape and angiogenic mechanisms in gastric cancer
